Organism: Plasmodium yoelii yoelii

Sub-pathway: pyruvate from D-glyceraldehyde 3-phosphate
Step 4 of 5: Enolase, gene ENO, UniProt Q7RA60, EC 4.2.1.11
  (2R)-2-phosphoglycerate <=> phosphoenolpyruvate + H2O [RHEA:10164]
  Cofactors: Mg(2+)
  Location: Cytoplasm. Nucleus. Cytoplasm, cytoskeleton. Cell surface. Cell membrane; Peripheral membrane protein; Cytoplasmic side. Vacuole
  Function: Glycolytic enzyme that catalyzes the conversion of 2-phosphoglycerate to phosphoenolpyruvate (By similarity). In addition to glycolysis, involved in various processes such as parasite development and invasion (By similarity). Plays an essential role during ookinete invasion of the mosquito vector midgut by mediating the interaction of the ookinete with the midgut epithelium and, further, by binding to mammalian host plasminogen in the blood meal, whose conversion to active plasmin promotes the invasion process (By similarity).
  Evidence for the pathway: by similarity

Pathway: glycolysis (carbohydrate degradation) in Plasmodium yoelii yoelii.
